XMP biosynthesis via salvage pathway in Brucella anthropi (strain ATCC 49188 / DSM 6882 / CCUG 24695 / JCM 21032 / LMG 3331 / NBRC 15819 / NCTC 12168 / Alc 37) (Ochrobactrum anthropi)

Class: Purine metabolism

Sub-pathway: XMP from xanthine
Step 1 of 1: Xanthine-guanine phosphoribosyltransferase, gene gpt (Oant_2133), UniProt A6X0U5, EC 2.4.2.-, 2.4.2.22
  guanine + 5-phospho-alpha-D-ribose 1-diphosphate => GMP + diphosphate [RHEA:25424]
  xanthine + 5-phospho-alpha-D-ribose 1-diphosphate => XMP + diphosphate [RHEA:10800]
  hypoxanthine + 5-phospho-alpha-D-ribose 1-diphosphate => IMP + diphosphate [RHEA:17973]
  Cofactors: Mg(2+)
  Location: Cell inner membrane; Peripheral membrane protein
  Function: Purine salvage pathway enzyme that catalyzes the transfer of the ribosyl-5-phosphate group from 5-phospho-alpha-D-ribose 1-diphosphate (PRPP) to the N9 position of the 6-oxopurines guanine and xanthine to form the corresponding ribonucleotides GMP (guanosine 5'-monophosphate) and XMP (xanthosine 5'-monophosphate), with the release of PPi. To a lesser extent, also acts on hypoxanthine.
  Evidence for the pathway: by sequence model
